Pathway figure: The CBL–CIPK network in ion homeostasis in Arabidopsis
Paper: The CBL–CIPK Pathway in Plant Response to Stress Signals. Xiao Ma, et al. Int J Mol Sci. 2020 Aug;21(16):5668. PMC7461506, F3
Automatic matches of the figure's words to Homo sapiens gene names (unchecked): SOS1, AKT2, CBL, ALPL, ALPI, BRD2

Caption: Regulation of the CBL–CIPK network in ion homeostasis in Arabidopsis. The solid lines of exchanger at membrane represent the ion direction and interaction, and the dotted line represents negative regulation and moving. See main text for further details. AKT1: Arabidopsis K+ transporter 1; AKT2: Arabidopsis K+ transporter 2; AHA2: Arabidopsis H+ ATPase 2; AMT1: Ammonium transporters 1; AIP1: AKT1-interacting PP2C 1; CHL1: also named NRT1.1, nitrate transporter 1.1; HAK5 high-affinity K+ transporter 5; NHX: Na+ (K+)/H+ antiporters; PAT10: Protein S-Acyl transferase 10; SOS1: Salt Overly Sensitive 1, Na+/H+ exchanger.
